D,L lactate (cpd30644) in ModelSEED biochemistry

Formed in:
- D,L lactate [inside] <=> D,L lactate [outside] (rxn39143)